E3 ubiquitin ligase: KLHL9#KLHL13
Species: Homo sapiens
Database: UbiBrowser, known E3 ligase substrates
Description: E3 family: Other

Substrates (1):
- CCNB1 (cyclin B1): PMID 22199232
